Pathway figure: Bioactive compounds targeting NFKB signaling pathway to prevent inflammatory changes and mastitis
Paper: Bioactive Compounds and Probiotics Mitigate Mastitis by Targeting NF-κB Signaling Pathway. Muhammad Zahoor Khan, et al. Biomolecules. 2024 Aug;14(8). PMC11352841, F2
Text mining of the figure suggests these Homo sapiens genes: TLR2, TLR4, MYD88, TRAF2, IRAK1, IRAK4, TRAF3, TRAF6

Caption: Mechanism of bioactive compounds targeting NF-κB signaling pathway to prevent inflammatory changes and mastitis. Bioactive compounds inhibit IKK, thereby preventing phosphorylation of IκBα. Furthermore, IκBα super-repressor specifically prevent NF-κB subunits p65 and p50 and other members from entering the nucleus
